Albumin tannate (JP18)
KEGG drug D03339
Also called: Tannalbin (TN)

[Efficacy]
- Antidiarrheal

[Classification]
- Anatomical Therapeutic Chemical (ATC) classification > A ALIMENTARY TRACT AND METABOLISM > A07 ANTIDIARRHEALS, INTESTINAL ANTIINFLAMMATORY/ANTIINFECTIVE AGENTS > A07X OTHER ANTIDIARRHEALS > A07XA Other antidiarrheals > A07XA01 Albumin tannate
- Therapeutic category of drugs in Japan > 2  Agents affecting individual organs > 23  Digestive organ agents > 231  Antidiarrheals, intestinal regulators > 2312  Tannic acids
- Classification of Japanese OTC drugs > Agents for digestive organs > 16 Antidiarrheals
- Risk category of Japanese OTC drugs > Second-class OTC drugs > Inorganic and organic chemicals > Albumin tannate
- Drugs listed in the Japanese Pharmacopoeia > Chemicals

[Comment]
- Component of Albumin with Tannic acid
- Therapeutic category: 2312
- ATC code: A07XA01
- Product: D03339<JP>

[Cross-references]
- CAS: 9006-52-4
- PubChem: 17397489
- NIKKAJI: J2.327.738G
- » Japanese version   » Back
